Puromycin (cpd01132) in ModelSEED biochemistry

formula C22H30N7O5, charge 1, mass 472.0; SMILES COc1ccc(C[C@H]([NH3+])C(=O)N[C@H]2[C@@H](O)[C@H](n3cnc4c(N(C)C)ncnc43)O[C@@H]2CO)cc1; InChIKey RXWNCPJZOCPEPQ-NVWDDTSBSA-O

Synonyms: 3'-{[(2S)-2-ammonio-3-(4-methoxyphenyl)propanoyl]amino}-3'-deoxy-N,N-dimethyladenosine; 3'-{[(2S)-2-azaniumyl-3-(4-methoxyphenyl)propanoyl]amino}-3'-deoxy-N,N-dimethyladenosine

KEGG C01610; MetaCyc PUROMYCIN; ChEBI 60255; BiGG pur

Formed in:
- S-Adenosyl-L-methionine + O-Demethylpuromycin <=> S-Adenosyl-homocysteine + H+ + Puromycin (rxn02595, EC 2.1.1.38)
- H2O + N-Acetylpuromycin <=> Acetate + Puromycin (rxn03947)
- H2O [inside] + ATP [inside] + Puromycin [inside] => ADP [inside] + Phosphate [inside] + H+ [inside] + Puromycin [outside] (rxn05641, EC 3.6.3.44)